Relations of Homo sapiens LINC01331 in Comparative Toxicogenomics Database, through Pathway Commons

LINC01331 is affected by Aflatoxin B2 alpha [PMID 30157460]; benzo[e]pyrene [PMID 30157460]; methapyrilene [PMID 30157460].